microRNA: hsa-miR-34b-5p
Species: Homo sapiens
Database: miRTarBase
Content: experimentally tested microRNA to target interactions; genes are those of the organism named

Repressed targets with strong evidence (13):
- AXIN2 (axin 2): Luciferase reporter assay, Western blot (site GGUCUGGCUUUGGUGA); PMID 22421157
- BCL2 (BCL2 apoptosis regulator): Luciferase reporter assay, qRT-PCR, Western blot; PMID 18803879
- CCNE2 (cyclin E2): Luciferase reporter assay (site CAAUUCACAAGUUACACUGCCA); PMID 19461653
- CD274 (CD274 molecule): Luciferase reporter assay, qRT-PCR; PMID 24577056
- CDK4 (cyclin dependent kinase 4): Luciferase reporter assay (site GUGAGCAAUGGAGUGGCUGCCA); PMID 19461653
- CDK6 (cyclin dependent kinase 6): Luciferase reporter assay (site UAUAACUACAUAUUGACUGCCA, GCAGUGUGGAAAUUCACUGCCU); PMID 19461653
- CREB1 (cAMP responsive element binding protein 1): Luciferase reporter assay, qRT-PCR, Western blot (site CUAUGCGCAAAACUGCCUG); Luciferase reporter assay (site UUUUCUAUGCGCAAAACUGCCUG); PMID 19258499, 19461653
- CTNNB1 (catenin beta 1): Luciferase reporter assay, Western blot (site UGGUAGGGUGGGAGUGGUU, GUAGUGUUAAGUUAUAGUGA); PMID 22421157
- HNF4A (hepatocyte nuclear factor 4 alpha): Luciferase reporter assay (site cuaagggccacaucccacugcca); PMID 22232426
- MET (MET proto-oncogene, receptor tyrosine kinase): Luciferase reporter assay (site UCCAAUGGUUUUUUCACUGCCU, AAUUAGAUACUUGUCACUGCCU); PMID 19461653
- MYC (MYC proto-oncogene, bHLH transcription factor): Luciferase reporter assay (site UUAGCCAUAAUGUAAACUGCCUC); Luciferase reporter assay, Other, PAR-CLIP, HITS-CLIP; PMID 19461653, 20212154
- MYCN (MYCN proto-oncogene, bHLH transcription factor): Luciferase reporter assay; PMID 27764804
- TGFBR2 (transforming growth factor beta receptor 2): Luciferase reporter assay, qRT-PCR, Western blot (site ACATTAGCTCTTTCCACTGCCTA); PMID 22336710

Weak evidence from HITS-CLIP, PMID 23313552 (1):
RHOG

Weak evidence from HITS-CLIP, PMID 23824327 (5):
- DDA1 (DET1 and DDB1 associated 1)
- IRF2BPL (interferon regulatory factor 2 binding protein like)
- PURA (purine rich element binding protein A)
- ZNF451 (zinc finger protein 451)
- ZSCAN29 (zinc finger and SCAN domain containing 29)

Weak evidence from HITS-CLIP, PMID 24906430 (1):
- ITGA11 (integrin subunit alpha 11)

Weak evidence from HITS-CLIP, PMID 27418678 (3):
- GABRB1 (gamma-aminobutyric acid type A receptor subunit beta1)
- TESPA1 (thymocyte expressed, positive selection associated 1)
- ZNF708 (zinc finger protein 708)

Weak evidence from HITS-CLIP, PMID 28735896 (1):
RASSF4

Weak evidence from Microarray, PMID 19461653 (3):
CAV1, MYB, SRSF2

Weak evidence from PAR-CLIP, PMID 20371350 (4):
- PTAR1 (protein prenyltransferase alpha subunit repeat containing 1)
- VASN (vasorin)
- RO60 (Ro60, Y RNA binding protein)
- SLC29A1 (solute carrier family 29 member 1 (Augustine blood group))

Weak evidence from PAR-CLIP, PMID 21572407 (13):
ATXN1 EPM2AIP1 EVI5L GOLIM4 GXYLT2 HDGFL2 HIF1A IGF1R MARVELD2 ORC4 TENT4A UBXN2A XIAP

Weak evidence from PAR-CLIP, PMID 22012620 (3):
- C18orf32 (chromosome 18 open reading frame 32)
- TBC1D1 (TBC1 domain family member 1)
- ZNF582 (zinc finger protein 582)

Weak evidence from PAR-CLIP, PMID 22100165 (1):
- MFSD8 (major facilitator superfamily domain containing 8)

Weak evidence from PAR-CLIP, PMID 22291592 (19):
- AGO1 (argonaute RISC component 1)
- ATP1B4 (ATPase Na+/K+ transporting family member beta 4)
- BAZ2A (bromodomain adjacent to zinc finger domain 2A)
- EBI3 (Epstein-Barr virus induced 3)
- HOXC8 (homeobox C8)
- MAST3 (microtubule associated serine/threonine kinase 3)
- MRPL12 (mitochondrial ribosomal protein L12)
- PNMA8B (PNMA family member 8B)
- RBL1 (RB transcriptional corepressor like 1)
- SHROOM2 (shroom family member 2)
- SLC2A13 (solute carrier family 2 member 13)
- SNX17 (sorting nexin 17)
- TAGLN (transgelin)
- TMEM151A (transmembrane protein 151A)
- TNFAIP2 (TNF alpha induced protein 2)
- TRIM73 (tripartite motif containing 73)
- TRIM74 (tripartite motif containing 74)
- VTI1B (vesicle transport through interaction with t-SNAREs 1B)
- ZNF546 (zinc finger protein 546)

Weak evidence from PAR-CLIP, PMID 23446348 (6):
TMEM167A FERMT2 ZDHHC18 ARL5B CXorf38 MAP3K7

Weak evidence from PAR-CLIP, PMID 23592263 (23):
- MTDH (metadherin)
- KCTD5 (potassium channel tetramerization domain containing 5)
- BTRC (beta-transducin repeat containing E3 ubiquitin protein ligase)
- ANKRD42 (ankyrin repeat domain 42)
- PRICKLE4 (prickle planar cell polarity protein 4)
- HIRIP3 (HIRA interacting protein 3)
- ZNF317 (zinc finger protein 317)
- ARHGAP1 (Rho GTPase activating protein 1)
- ARPP19 (cAMP regulated phosphoprotein 19)
- CTDNEP1 (CTD nuclear envelope phosphatase 1)
- ZNF264 (zinc finger protein 264)
- SPAM1 (sperm adhesion molecule 1)
- EFNB1 (ephrin B1)
- KCNJ11 (potassium inwardly rectifying channel subfamily J member 11)
- ARIH2 (ariadne RBR E3 ubiquitin protein ligase 2)
- ETF1 (eukaryotic translation termination factor 1)
- BTG2 (BTG anti-proliferation factor 2)
- PPP1R11 (protein phosphatase 1 regulatory inhibitor subunit 11)
- IFNLR1 (interferon lambda receptor 1)
- XRCC6 (X-ray repair cross complementing 6)
- CNOT4 (CCR4-NOT transcription complex subunit 4)
- RPS19 (ribosomal protein S19)
- MALT1 (MALT1 paracaspase)

Weak evidence from PAR-CLIP, PMID 24398324 (4):
- CAMSAP2 (calmodulin regulated spectrin associated protein family member 2)
- XBP1P1 (X-box binding protein 1 pseudogene 1)
- LITAF (lipopolysaccharide induced TNF factor)
- GIGYF1 (GRB10 interacting GYF protein 1)

Weak evidence from PAR-CLIP, PMID 26701625 (19):
JADE2, ULBP2, DYRK3, YKT6, NFE2L1, RBM23, RAB11FIP4, PRAG1, MAP4, CERS2, SAMD4B, PEAK1, POLR2F, MLLT1, PGAP4, ESS2, LPCAT2, CDCP1, ATXN1L

Weak evidence from PAR-CLIP, PMID 27292025 (4):
- NEURL4 (neuralized E3 ubiquitin protein ligase 4)
- CYP27B1 (cytochrome P450 family 27 subfamily B member 1)
- NCOA4 (nuclear receptor coactivator 4)
- POU4F1 (POU class 4 homeobox 1)
